Organism: Homo sapiens

Regulation collected from pathway and interaction resources:
- MYC (Myc proto-oncogene protein) activates [this gene product] [SPIKE; PMID 17093053]
- Signalling regulators without a cited paper, each acts on [this gene product]: IGF1R, INSR [PhosphoPoint]
- HIF1A (Hypoxia-inducible factor 1-alpha) induces transcription of [this gene product] [ARACNe-GTEx, ExTRI, GEREDB, TFe, DoRothEA confidence A; PMID 16828081, 16970912, 18669596]
- NFKB1 complex induces transcription of [this gene product] [ExTRI, TRRUST; PMID 16701870, 22186408]
- NFKB1+NFKB2 complex induces transcription of [this gene product] [ExTRI, TRRUST; PMID 16701870, 22186408]
- NFKB1+REL complex induces transcription of [this gene product] [ExTRI, TRRUST; PMID 16701870, 22186408]
- NFKB1+RELA complex induces transcription of [this gene product] [ExTRI, TRRUST; PMID 16701870, 22186408]
- NFKB1+RELB complex induces transcription of [this gene product] [ExTRI, TRRUST; PMID 16701870, 22186408]
- NFKB2 complex induces transcription of [this gene product] [ExTRI, TRRUST; PMID 16701870, 22186408]
- NFKB2+REL complex induces transcription of [this gene product] [ExTRI, TRRUST; PMID 16701870, 22186408]
- NFKB2+RELA complex induces transcription of [this gene product] [ExTRI, TRRUST; PMID 16701870, 22186408]
- NFKB2+RELB complex induces transcription of [this gene product] [ExTRI, TRRUST; PMID 16701870, 22186408]
- PPARG (Peroxisome proliferator-activated receptor gamma) induces transcription of [this gene product] [ExTRI, GEREDB, NTNU.Curated; PMID 17268065, 20608974]
- REL complex induces transcription of [this gene product] [ExTRI, TRRUST; PMID 16701870, 22186408]
- RELA complex induces transcription of [this gene product] [ExTRI, TRRUST; PMID 16701870, 22186408]
- RELA (Transcription factor p65) induces transcription of [this gene product] [ExTRI, TRRUST, DoRothEA confidence D; PMID 16701870, 22186408]
- RELA+RELB complex induces transcription of [this gene product] [ExTRI, TRRUST; PMID 16701870, 22186408]
- RELB complex induces transcription of [this gene product] [ExTRI, TRRUST; PMID 16701870, 22186408]
- REL+RELA complex induces transcription of [this gene product] [ExTRI, TRRUST; PMID 16701870, 22186408]
- REL+RELB complex induces transcription of [this gene product] [ExTRI, TRRUST; PMID 16701870, 22186408]
- BMAL1+CLOCK complex induces transcription of [this gene product] [SIGNOR; PMID 19299583]
- CLOCK (Circadian locomoter output cycles protein kaput) induces transcription of [this gene product] [TRRUST, DoRothEA confidence D; PMID 19299583]
- JUN (Transcription factor Jun) induces transcription of [this gene product] [TRRUST, DoRothEA confidence D; PMID 16701870]
- NFKB1 (Nuclear factor NF-kappa-B p105 subunit) induces transcription of [this gene product] [TRRUST, DoRothEA confidence D; PMID 16701870]
- PPARA (Peroxisome proliferator-activated receptor alpha) induces transcription of [this gene product] [ExTRI, NTNU.Curated; PMID 24930994]
- PPARD (Peroxisome proliferator-activated receptor delta) induces transcription of [this gene product] [ExTRI, NTNU.Curated; PMID 24930994]
- hsa-miR-154 targets the mRNA of [this gene product] [miRTarBase; PMID 31675930]
- hsa-miR-26b-5p targets the mRNA of [this gene product] [miRTarBase; PMID 23922874]
- hsa-miR-34a targets the mRNA of [this gene product] [miRTarBase; PMID 23834033]
- hsa-miR-603 targets the mRNA of [this gene product] [miRTarBase; PMID 38234617]
- hsa-miR-613 targets the mRNA of [this gene product] [miRTarBase; PMID 34101492]
- Binding partners, no direction known: FTL [Lit-BM-17, SPIKE; PMID 18486613]; IFITM3 [Lit-BM-17, SPIKE; PMID 18486613]; MT-ND1 [Lit-BM-17, SPIKE; PMID 18486613]; [this gene product] [DIP, HINT, IntAct, Lit-BM-17; PMID 16783377, 19666527, 19819904, 23617784, 23668988, 23899614, 24021463, 24279990, 24433859, 24797455, 25285661, 25556090, 27541271, 28468779, 28610984, 29287958, 29402884, 31749905, 35459935, 35658441, 36746631, 37771778]

Intercellular roles and location: extracellular, intracellular, secreted

Target: NAMPT
Identifier: P43490
Protein name: Nicotinamide phosphoribosyltransferase